Pathway figure: Wall Teichoic Acids of Gram-Positive Bacteria
Paper: Wall Teichoic Acids of Gram-Positive Bacteria. Stephanie Brown, et al. Annu Rev Microbiol. ;67:10.1146/annurev-micro-092412-155620. PMC3883102, F6

Caption: Schematic showing the three types of antibacterial targets present in the S. aureus WTA pathway. Enzymes that are traditional, β-lactam potentiators, or antivirulence antimicrobial targets are boxed. The three chemical structures illustrated are small molecules that are known to inhibit the WTA enzymes, TarO, TarG, and DltA.
